RHEA:38019: 1-decanoylglycerol + (9Z)-octadecenoyl-CoA = 1-decanoyl-2-(9Z-octadecenoyl)-glycerol + CoA

Left side:
- 1-decanoylglycerol [1-monodecanoylglycerol]: CHEBI:75547; formula C13H26O4, charge 0; SMILES CCCCCCCCCC(=O)OCC(O)CO
- (9Z)-octadecenoyl-CoA [oleoyl-CoA(4−)]: CHEBI:57387; formula C39H64N7O17P3S, charge -4; SMILES CCCCCCCC/C=C\CCCCCCCC(=O)SCCNC(=O)CCNC(=O)[C@H](O)C(C)(C)COP(=O)([O-])OP(=O)([O-])OC[C@H]1O[C@@H](n2cnc3c(N)ncnc32)[C@H](O)[C@@H]1OP(=O)([O-])[O-]
Right side:
- 1-decanoyl-2-(9Z-octadecenoyl)-glycerol [1-decanoyl-2-oleoylglycerol]: CHEBI:85787; formula C31H58O5, charge 0; SMILES CCCCCCCC/C=C\CCCCCCCC(=O)OC(CO)COC(=O)CCCCCCCCC
- CoA [coenzyme A(4−)]: CHEBI:57287; formula C21H32N7O16P3S, charge -4; SMILES CC(C)(COP(=O)([O-])OP(=O)([O-])OC[C@H]1O[C@@H](n2cnc3c(N)ncnc32)[C@H](O)[C@@H]1OP(=O)([O-])[O-])[C@@H](O)C(=O)NCCC(=O)NCCS
Reaction SMILES (left to right): CCCCCCCCCC(=O)OCC(O)CO.CCCCCCCC/C=C\CCCCCCCC(=O)SCCNC(=O)CCNC(=O)[C@H](O)C(C)(C)COP(=O)([O-])OP(=O)([O-])OC[C@H]1O[C@@H](N2C=NC3=C2N=CN=C3N)[C@H](O)[C@@H]1OP(=O)([O-])[O-]>>CCCCCCCC/C=C\CCCCCCCC(=O)OC(CO)COC(=O)CCCCCCCCC.CC(C)(COP(=O)([O-])OP(=O)([O-])OC[C@H]1O[C@@H](N2C=NC3=C2N=CN=C3N)[C@H](O)[C@@H]1OP(=O)([O-])[O-])[C@@H](O)C(=O)NCCC(=O)NCCS
Status: approved, chemically balanced.
Specific form of: a 1-acylglycerol + an acyl-CoA = a 1,2-diacylglycerol + CoA (RHEA:39943)

Enzymes curated in Swiss-Prot (2 proteins, 2 organisms):
- Homo sapiens (Human): MOGAT2, 2-acylglycerol O-acyltransferase 2 (Q3SYC2; physiological direction left-to-right; curator inference; PMID:12621063)
- Mus musculus (Mouse): Mogat2, 2-acylglycerol O-acyltransferase 2 (Q80W94; physiological direction left-to-right; by similarity)

Literature: PMID:12621063
